# USA300HOU_2276 regulon

Organism: Staphylococcus aureus subsp. aureus USA300_TCH1516
Source: Abasy Atlas

Targets (14):
- USA300HOU_2035, accessory gene regulator protein A
- USA300HOU_0622, staphylococcal accessory regulator A
- Sauraur_010100004482, accessory gene regulator protein B
- USA300HOU_0996, glutamyl endopeptidase
- Sauraur_010100004477, accessory gene regulator protein D
- Sauraur_010100004467, accessory gene regulator protein A
- Sauraur_010100004472, accessory gene regulator protein C
- stsP-stpH, S01 family glutamyl endopeptidase
- USA300HOU_nc0020
- Sauraur_010100014695, M04 family aureolysin
- USA300HOU_2034, accessory gene regulator protein C
- USA300HOU_2637, zinc metalloproteinase aureolysin
- agrB (USA300HOU_2032), accessory gene regulator protein B
- USA300HOU_2033, accessory gene regulator protein D
